Lncbate10 PMID:28763438
GO-CAM causal activity model. Organism: Mus musculus.
Gene products: Celf1, Celf2, Cidea, Creb1, Dio2, Elavl1, Fabp3, Lncbate10, Ppargc1a, Ucp1

Activities:
1. protein binding, enabled by Lncbate10 [physical interaction: PMID 28763438]
   input: Elavl1 [PMID 28763438]; Celf1 [PMID 28763438]; Celf2 [PMID 28763438]
   HuR, Celf1, and Celf2. Total - 34 proteins

2. activity of Ucp1 [direct assay: PMID 28763438]
   part of: cellular response to cold [PMID 28763438]

3. activity of Cidea [direct assay: PMID 28763438]
   part of: cellular response to cold [PMID 28763438]

4. activity of Ucp1 [direct assay: PMID 28763438]
   is causally upstream of or within brown fat cell differentiation [direct assay: PMID 28763438]

5. activity of Dio2 [direct assay: PMID 28763438]
   is causally upstream of or within brown fat cell differentiation [direct assay: PMID 28763438]

6. activity of Fabp3 [direct assay: PMID 28763438]
   is causally upstream of or within brown fat cell differentiation [direct assay: PMID 28763438]

7. activity of Lncbate10 [direct assay: PMID 28763438]
   is causally upstream of or within brown fat cell differentiation [direct assay: PMID 28763438]

8. activity of Lncbate10 [direct assay: PMID 28763438]
   is causally upstream of or within cellular response to cold [direct assay: PMID 28763438]

9. activity of Lncbate10 [mutant phenotype: PMID 28763438]
   is causally upstream of or within gene expression [mutant phenotype: PMID 28763438] (most up-regulated pathways were related to nutrient metabolism, including amino acid degradation, fatty acid metabolism, tricarboxylic acid (TCA) cycle, glycerolipid metabolism, butanoate metabolism, and adipocytokine pathway, indicating a broad role lncBATE10 in regulating metabolism pathways)

10. activity of Lncbate10 [direct assay: PMID 28763438]
   is causally upstream of or within response to muscle activity [direct assay: PMID 28763438]

11. activity of Lncbate10 [direct assay: PMID 28763438]
   is causally upstream of or within cellular response to cAMP [direct assay: PMID 28763438]

12. activity of Lncbate10 [direct assay: PMID 28763438]
   part of: cellular response to hormone stimulus [PMID 28763438]

13. lncRNA binding, enabled by Elavl1 [physical interaction: PMID 28763438]
   input: Lncbate10 [PMID 28763438]

14. lncRNA binding, enabled by Celf1 [physical interaction: PMID 28763438]
   input: Lncbate10 [PMID 28763438]

15. lncRNA binding, enabled by Celf2 [physical interaction: PMID 28763438]
   input: Lncbate10 [PMID 28763438]

16. mRNA binding, enabled by Celf1 [physical interaction: PMID 28763438]
   input: Ppargc1a [PMID 28763438]

17. RNA polymerase II transcription regulatory region sequence-specific DNA binding, enabled by Creb1 [direct assay: PMID 28763438]
Other statements:
- Lncbate10 (located in cytosol) [direct assay: PMID 28763438]
- Lncbate10 (located in nucleus) [direct assay: PMID 28763438]